Etirinotecan pegol metabolic pathway
Integrated population pharmacokinetics of etirinotecan pegol and its four metabolites in cancer patients with solid tumors. Sherwin K. B. Sy, et al. Cancer Chemother Pharmacol. 2018;81(5):897-909. PMC5907632, F1

Candidate Homo sapiens genes, from OCR of the figure and alias matching: CYP3A4, UGT1A1, APC
